Regulon: TrpR regulon
Organism: Haemophilus somnus 2336
Source: RegPrecise 3
Regulator type: Transcription factor
Regulation mode: repressor
Size: 9 genes in 4 operons
Method: comparative genomics reconstruction; positions are relative to the first gene's start codon
Biological process: Tryptophan biosynthesis
Effector: Tryptophan
Regulator family: TrpR
Regulator locus tag: HSM_1017
Regulog: TrpR - Pasteurellales

Regulated operons:
- aroG. Site: GAAATTAGTTTACTAGTACA at -104 (score 5.6). Genes: aroG (HSM_1416): 2-keto-3-deoxy-D-arabino-heptulosonate-7-phosphate synthase (EC 2.5.1.54).
- trpR. Site: TACACTAGTTTAATAGTCAG at -29 (score 5.5). Genes: trpR (HSM_1017): trp operon repressor.
- trpE-trpG-trpD-trpC-trpB-trpA. Site: CGCACTAGTTTAATAGTTCA at -52 (score 6.4). Genes: trpE (HSM_1315): Anthranilate synthase, aminase component (EC 4.1.3.27); trpG (HSM_1314): Anthranilate synthase, amidotransferase component (EC 4.1.3.27); trpD (HSM_1313): Anthranilate phosphoribosyltransferase (EC 2.4.2.18); trpC (HSM_1312): Indole-3-glycerol phosphate synthase (EC 4.1.1.48) / Phosphoribosylanthranilate isomerase (EC 5.3.1.24); trpB (HSM_1311): Tryptophan synthase beta chain (EC 4.2.1.20); trpA (HSM_1310): Tryptophan synthase alpha chain (EC 4.2.1.20).
- mtr. Site: TGAACTATTATAATAGTTCA at -49 (score 6.3). Genes: mtr (HSM_0462): Tryptophan-specific transport protein.
